Reaction: 2-nonaprenyl-6-methoxyphenol (MNXM1091721) + O2 (MNXM735438) = 2-nonaprenyl-6-methoxy-1,4-benzoquinone (MNXM1091722) + H2O (WATER)
Not balanced or not checked.

The same reaction in each source database:
- BiGG: H2O H2O + 2-nonaprenyl-6-methoxy-1,4-benzoquinone = O2 O2 + 2-nonaprenyl-6-methoxyphenol

Names: Ubiquinone biosynthesis monooxgenase COQ6

Source identifiers: BiGG COQ6_m
MetaNetX MNXR155335
